YPK1
Saccharomyces cerevisiae S288C, Gene Ontology annotations (SGD)

Regulator gene: S000001609, serine/threonine protein kinase YPK1

Targets (4):
- ORM1 (S000003270), sphingolipid homeostasis protein ORM1: target of protein serine/threonine kinase activity, direct assay, PMID 22080611
- ORM2 (S000004342), sphingolipid homeostasis protein ORM2: target of protein serine/threonine kinase activity, direct assay, PMID 22080611
- FPS1 (S000003966), Fps1p: target of protein serine/threonine kinase activity, mutant phenotype, PMID 26274562
- RPS5 (S000003884), 40S ribosomal protein uS7 RPS5: target of protein serine/threonine kinase activity, direct assay, PMID 29352143
